MNXR152316: UDPglucose:flavonol 3-O-D-glucosyltransferase

Reaction: UDP + quercetin 3-O-beta-D-glucofuranoside = UDP-alpha-D-glucose + quercetin
Mass and charge balanced.
Compounds:
- UDP (MNXM1102128; chebi:58223), C9H11N2O12P2, charge -3, SMILES O=C1C=CN([C@@H]2O[C@H](COP(=O)([O-])OP(=O)([O-])[O-])[C@@H](O)[C@H]2O)C(=O)N1
- quercetin 3-O-beta-D-glucofuranoside (MNXM731495; chebi:28299), C21H20O12, charge 0, SMILES O=C1C(O[C@@H]2O[C@H]([C@H](O)CO)[C@H](O)[C@H]2O)=C(C2=CC(O)=C(O)C=C2)OC2=C1C(O)=CC(O)=C2
- UDP-alpha-D-glucose (MNXM1364019; chebi:58885), C15H22N2O17P2, charge -2, SMILES O=C1C=CN([C@@H]2O[C@H](COP(=O)([O-])OP(=O)([O-])O[C@H]3O[C@H](CO)[C@@H](O)[C@H](O)[C@H]3O)[C@@H](O)[C@H]2O)C(=O)N1
- quercetin (MNXM620; chebi:57694), C15H9O7, charge -1, SMILES O=C1C(O)=C(C2=CC(O)=C(O)C=C2)OC2=C1C(O)=CC([O-])=C2
EC numbers: 2.4.1.91 (flavonol 3-O-glucosyltransferase)

The same reaction in each source database:
- ModelSEED rxn01557 (UDPglucose:flavonol 3-O-D-glucosyltransferase; R02158): UDP-glucose + Quercetin = UDP + Isotrifoliin
- ModelSEED rxn21123 (RXN-10787.c): Quercetin + UDP-GLUCOSE = UDP + Isotrifoliin
